UMP biosynthesis via de novo pathway in Polynucleobacter necessarius subsp. necessarius (strain STIR1)

Class: Pyrimidine metabolism

Sub-pathway: (S)-dihydroorotate from bicarbonate
Step 1 of 3: Carbamoyl phosphate synthase small chain, gene carA (Pnec_0848), UniProt B1XUM3, EC 6.3.5.5
  hydrogencarbonate + L-glutamine + 2 ATP + H2O = carbamoyl phosphate + L-glutamate + 2 ADP + phosphate + 2 H(+) [RHEA:18633]
  L-glutamine + H2O = L-glutamate + NH4(+) [RHEA:15889]
  Function: Small subunit of the glutamine-dependent carbamoyl phosphate synthetase (CPSase). CPSase catalyzes the formation of carbamoyl phosphate from the ammonia moiety of glutamine, carbonate, and phosphate donated by ATP, constituting the first step of 2 biosynthetic pathways, one leading to arginine and/or urea and the other to pyrimidine nucleotides. The small subunit (glutamine amidotransferase) binds and cleaves glutamine to supply the large subunit with the substrate ammonia.
  Evidence for the pathway: by sequence model

Sub-pathway: orotate from (S)-dihydroorotate (quinone route)
Step 1 of 1: Dihydroorotate dehydrogenase (quinone), gene pyrD (Pnec_1080), UniProt B1XV77, EC 1.3.5.2
  (S)-dihydroorotate + a quinone = orotate + a quinol [RHEA:30187]
  Cofactors: FMN
  Location: Cell membrane; Peripheral membrane protein
  Function: Catalyzes the conversion of dihydroorotate to orotate with quinone as electron acceptor.
  Evidence for the pathway: by sequence model

Sub-pathway: UMP from orotate
Step 1 of 2: Orotate phosphoribosyltransferase, gene pyrE (Pnec_1724), UniProt B1XSI4, EC 2.4.2.10
  orotidine 5'-phosphate + diphosphate = orotate + 5-phospho-alpha-D-ribose 1-diphosphate [RHEA:10380]
  Cofactors: Mg(2+)
  Function: Catalyzes the transfer of a ribosyl phosphate group from 5-phosphoribose 1-diphosphate to orotate, leading to the formation of orotidine monophosphate (OMP).
  Evidence for the pathway: by sequence model
